A KEGG ortholog group

Functional classification
* KEGG Orthology (KO) > Brite Hierarchies > Protein families: signaling and cellular processes > Cilium and associated proteins
* Cilium and associated proteins > Motile cilia and associated proteins > Sperm associated proteins

This ortholog is spermatogenesis-associated protein 17.
KEGG ortholog K25546
Symbol: SPATA17

Genes in model organisms
* Homo sapiens (human): SPATA17
* Mus musculus (house mouse): Spata17
* Rattus norvegicus (rat): Spata17
* Danio rerio (zebrafish): spata17

References
* Miyamoto T et al. A single nucleotide polymorphism in SPATA17 may be a genetic risk factor for Japanese patients with meiotic arrest. Asian J Androl 11:623-8 (2009) PMID:19483714
